Reaction: UDP-D-glucose + Kaempferol <-> UDP + Kaempferol 3-O-glucoside (SABIO-RK)

Medicago truncatula: Hexosyltransferases (EC 2.4.1), UGT78G1 (A6XNC6). Source: A functional genomics approach to (iso)flavonoid glycosylation in the model legume Medicago truncatula (PMID 17437063).
  - UDP-D-glucose + Kaempferol => UDP + Kaempferol 3-O-glucoside